Published model T_Maritima: Cofactor and Prosthetic Group Biosynthesis
Organism: Thermotoga maritima MSB8
44 reactions and 36 genes.
The model file names no subsystems; reactions are grouped by the subsystem or pathway that their identifiers have in BiGG, VMH, KEGG or MetaCyc, so a group may be only a fragment of its pathway.

reaction | equation | compartment | EC | gene rule | PMID
acyl-carrier protein synthase | apoprotein + CoA -> acyl carrier protein + H+ + Adenosine 3',5'-bisphosphate | cytoplasm | 2.7.8.7 | TM_0692 | -
4-amino-4-deoxychorismate synthase | chorismate + L-Glutamine -> 4-amino-4-deoxychorismate + L-Glutamate | cytoplasm | 2.6.1.85 | - | -
4-aminobenzoate synthase | 4-amino-4-deoxychorismate -> 4-Aminobenzoate + H+ + Pyruvate | cytoplasm | 4.1.3.38 | - | -
1-deoxy-D-xylulose 5-phosphate synthase | Glyceraldehyde 3-phosphate + H+ + Pyruvate -> CO2 + 1-deoxy-D-xylulose 5-phosphate | cytoplasm | 2.2.1.7 | TM_1770 | -
thiazole phosphate synthesis | ATP + L-Cysteine + 1-deoxy-D-xylulose 5-phosphate + L-Tyrosine -> 4-Hydroxy-benzyl alcohol + 4-Methyl-5-(2-phosphoethyl)-thiazole + L-Alanine + AMP + CO2 + H2O + H+ + Diphosphate | cytoplasm | - | TM_1267 | -
thiamine-phosphate diphosphorylase | 2-Methyl-4-amino-5-hydroxymethylpyrimidine diphosphate + 4-Methyl-5-(2-phosphoethyl)-thiazole + H+ -> Diphosphate + Thiamin monophosphate | cytoplasm | 2.5.1.3 | - | -
dihydrofolate synthase | ATP + Dihydropteroate + L-Glutamate -> ADP + 7,8-Dihydrofolate + H+ + Phosphate | cytoplasm | 6.3.2.12, 6.3.2.17 | TM_0166 | -
dihydrofolate reductase | 7,8-Dihydrofolate + H+ + NADPH <-> NADP+ + 5,6,7,8-Tetrahydrofolate | cytoplasm | 1.5.1.3 | TM_1641 | -
Glutamyl-tRNA synthetase | ATP + L-Glutamate + tRNA (Glu) -> AMP + L-Glutamyl-tRNA(Glu) + Diphosphate | cytoplasm | 6.1.1, 6.1.1.17, 6.1.1.24 | TM_1875 or TM_1351 | -
5-amino-6-(5-phosphoribosylamino)uracil reductase | 5-Amino-6-(5'-phosphoribosylamino)uracil + H+ + NADPH -> 5-Amino-6-(5'-phosphoribitylamino)uracil + NADP+ | cytoplasm | 1.1.1.193 | TM_1828 | -
pyrimidine phosphatase | 5-Amino-6-(5'-phosphoribitylamino)uracil + H2O -> 4-(1-D-Ribitylamino)-5-aminouracil + Phosphate | cytoplasm | 3.1.3.-, 3.1.3.104 | - | -
riboflavin synthase | 4-(1-D-Ribitylamino)-5-aminouracil + 3,4-dihydroxy-2-butanone 4-phosphate -> 6,7-Dimethyl-8-(1-D-ribityl)lumazine + 2 H2O + Phosphate | cytoplasm | 2.5.1.78, 2.5.1.9 | TM_1827 and TM_1825 | -
riboflavin synthase | 2 6,7-Dimethyl-8-(1-D-ribityl)lumazine -> 4-(1-D-Ribitylamino)-5-aminouracil + Riboflavin | cytoplasm | 2.5.1.9 | TM_1827 and TM_1825 | -
riboflavin kinase | ATP + Riboflavin -> ADP + FMN + H+ | cytoplasm | 2.7.1.26 | TM_0857 | -
FMN adenylyltransferase | ATP + FMN + H+ -> FAD + Diphosphate | cytoplasm | 2.7.7.2 | TM_0857 | -
aspartate 1-decarboxylase | L-Aspartate + H+ -> beta-Alanine + CO2 | cytoplasm | 4.1.1.11, 4.1.1.15 | TM_0939 | -
pantothenate synthase | beta-Alanine + ATP + (R)-Pantoate -> AMP + H+ + (R)-Pantothenate + Diphosphate | cytoplasm | 6.3.2.1 | TM_1077 | -
pantothenate kinase | ATP + (R)-Pantothenate -> D-4'-Phosphopantothenate + ADP + H+ | cytoplasm | 2.7.1.33 | TM_0883 | -
phosphopantothenate-cysteine ligase | D-4'-Phosphopantothenate + CTP + L-Cysteine -> N-((R)-4-Phosphopantothenoyl)-L-cysteine + CMP + H+ + Diphosphate | cytoplasm | 6.3.2.5 | TM_1687 | -
phosphopantothenoylcysteine decarboxylase | N-((R)-4-Phosphopantothenoyl)-L-cysteine + H+ -> CO2 + Pantetheine 4'-phosphate | cytoplasm | 4.1.1.36 | TM_1687 | -
3,4-Dihydroxy-2-butanone-4-phosphate synthase | D-Ribulose 5-phosphate -> 3,4-dihydroxy-2-butanone 4-phosphate + Formate + H+ | cytoplasm | 4.1.99.12 | TM_1826 | -
dephospho-CoA kinase | ATP + Dephospho-CoA -> ADP + CoA + H+ | cytoplasm | 2.7.1.24 | TM_1387 | -
GTP cyclohydrolase I | GTP + H2O -> 2-Amino-4-hydroxy-6-(erythro-1,2,3-trihydroxypropyl)dihydropteridine triphosphate + Formate + H+ | cytoplasm | 3.5.4.16 | TM_0039 | -
Dihydroneopterin triphosphate pyrophosphatase | 2-Amino-4-hydroxy-6-(erythro-1,2,3-trihydroxypropyl)dihydropteridine triphosphate + H2O -> Dihydroneopterin monophosphate + H+ + Diphosphate | cytoplasm | 3.6.1.67 | TM_0317 | -
Dihydroneopterin monophosphate dephosphorylase | Dihydroneopterin monophosphate + H2O -> Dihydroneopterin + Phosphate | cytoplasm | 3.6.1, 3.6.1.- | TM_0317 | -
hydroxymethylpyrimidine kinase (ATP) | 4-Amino-5-hydroxymethyl-2-methylpyrimidine + ATP -> 4-Amino-2-methyl-5-phosphomethylpyrimidine + ADP + H+ | cytoplasm | 2.7.1.49 | TM_0790 | -
phosphomethylpyrimidine kinase | 4-Amino-2-methyl-5-phosphomethylpyrimidine + ATP -> 2-Methyl-4-amino-5-hydroxymethylpyrimidine diphosphate + ADP | cytoplasm | 2.7.4.7 | TM_0790 | -
2-C-methyl-D-erythritol 4-phosphate cytidylyltransferase | 2-C-methyl-D-erythritol 4-phosphate + CTP + H+ -> 4-(cytidine 5'-diphospho)-2-C-methyl-D-erythritol + Diphosphate | cytoplasm | 2.7.7.60 | TM_1393 | -
4-(cytidine 5'-diphospho)-2-C-methyl-D-erythritol kinase | 4-(cytidine 5'-diphospho)-2-C-methyl-D-erythritol + ATP -> 2-phospho-4-(cytidine 5'-diphospho)-2-C-methyl-D-erythritol + ADP + H+ | cytoplasm | 2.7.1.148 | TM_1383 | -
2-C-methyl-D-erythritol 2,4-cyclodiphosphate synthase | 2-phospho-4-(cytidine 5'-diphospho)-2-C-methyl-D-erythritol -> 2-C-methyl-D-erythritol 2,4-cyclodiphosphate + CMP | cytoplasm | 4.6.1.12 | TM_0647 | -
2C-methyl-D-erythritol 2,4 cyclodiphosphate dehydratase | 2-C-methyl-D-erythritol 2,4-cyclodiphosphate + NADH -> 1-hydroxy-2-methyl-2-(E)-butenyl 4-diphosphate + H2O + NAD+ | cytoplasm | - | TM_0891 | -
1-hydroxy-2-methyl-2-(E)-butenyl 4-diphosphate reductase (ipdp) | 1-hydroxy-2-methyl-2-(E)-butenyl 4-diphosphate + H+ + NADH -> H2O + Isopentenyl diphosphate + NAD+ | cytoplasm | 1.17.1.2 | TM_1444 | -
dimethylallyltranstransferase | Dimethylallyl diphosphate + Isopentenyl diphosphate -> Geranyl diphosphate + Diphosphate | cytoplasm | 2.5.1.1 | TM_0161 | -
geranyltranstransferase | Geranyl diphosphate + Isopentenyl diphosphate -> Farnesyl diphosphate + Diphosphate | cytoplasm | 2.5.1.10 | TM_0161 | -
Octaprenyl pyrophosphate synthase | Farnesyl diphosphate + 5 Isopentenyl diphosphate -> all-trans-Octaprenyl diphosphate + 5 Diphosphate | cytoplasm | 2.5.1.90 | TM_1535 | -
Undecaprenyl diphosphate synthase | Farnesyl diphosphate + 8 Isopentenyl diphosphate -> 8 Diphosphate + Undecaprenyl diphosphate | cytoplasm | 2.5.1, 2.5.1.31, 2.5.1. | TM_1398 | -
isopentenyl-diphosphate D-isomerase | Isopentenyl diphosphate <-> Dimethylallyl diphosphate | cytoplasm | 5.3.3.2 | - | -
3-methyl-2-oxobutanoate hydroxymethyltransferase | 3-Methyl-2-oxobutanoate + H2O + 5,10-Methylenetetrahydrofolate -> 2-Dehydropantoate + 5,6,7,8-Tetrahydrofolate | cytoplasm | 2.1.2.11 | TM_1728 | -
2-dehydropantoate 2-reductase | 2-Dehydropantoate + H+ + NADPH -> NADP+ + (R)-Pantoate | cytoplasm | 1.1.1.169 | TM_0550 | -
NAD kinase | ATP + NAD+ -> ADP + H+ + NADP+ | cytoplasm | 2.7.1.23 | TM_1733 | -
NAD synthase (nh3) | ATP + Deamino-NAD+ + Ammonium -> AMP + H+ + NAD+ + Diphosphate | cytoplasm | 6.3.1.5, 6.3.5.1 | TM_0645 or TM_1253 | -
nicotinamidase | H2O + Nicotinamide -> Nicotinate + Ammonium | cytoplasm | 3.5.1.19 | TM_0475 | -
quinolinate synthase | Dihydroxyacetone phosphate + Iminoaspartate -> 2 H2O + Phosphate + Quinolinate | cytoplasm | 2.5.1.72 | TM_1644 | -
nicotinate-nucleotide diphosphorylase (carboxylating) | 2 H+ + 5-Phospho-alpha-D-ribose 1-diphosphate + Quinolinate -> CO2 + Nicotinate D-ribonucleotide + Diphosphate | cytoplasm | 2.4.2.19 | TM_1645 | -